Target: BGN
Organism: Homo sapiens
Identifier: P21810
Protein name: Biglycan

Regulation collected from pathway and interaction resources:
- TGFB1 (Transforming growth factor beta-1 proprotein) activates BGN [HINT, HPRD, SPIKE, Wang; PMID 10383378, 8093006, 16189514]
- Signalling regulators without a cited paper, each activates BGN: CD14 [Wang]
- SP3 (Transcription factor Sp3) induces transcription of BGN [ExTRI, NTNU.Curated; PMID 15372625, 9786935]
- NFKB1 (Nuclear factor NF-kappa-B p105 subunit) induces transcription of BGN [TRRUST, DoRothEA confidence D; PMID 15536164]
- RELA (Transcription factor p65) induces transcription of BGN [TRRUST, DoRothEA confidence D; PMID 15536164]
- SP1 (Transcription factor Sp1) induces transcription of BGN [ExTRI, NTNU.Curated; PMID 15372625]
- hsa-miR-206 targets the mRNA of BGN [miRTarBase; PMID 32129700]
- Binding partners, no direction known: APP [BioGRID, HINT, HPRD, SPIKE; PMID 7793988, 19542224, 16189514]; BMP4 [HINT, HPRD; PMID 15173106, 15775969]; COL1A1 [HINT, HPRD, SPIKE; PMID 19542224, 7852349, 16189514]; MFAP2 [HPRD, SPIKE; PMID 11723132, 16189514]; TNF [HPRD, InnateDB; PMID 12387878]

Intercellular roles and location: ecm, extracellular, intracellular, secreted